Functional roles, each with the reactions it catalyses.

2-aminoethylphosphonate:pyruvate aminotransferase (EC 2.6.1.37)
  rxn02900: Pyruvate + Ciliatine <=> L-Alanine + Phosphonoacetaldehyde
Phosphonoacetaldehyde hydrolase (EC 3.11.1.1)
  rxn00537: H2O + Phosphonoacetaldehyde => Phosphate + H+ + Acetaldehyde

These steps belong to the SEED subsystem Phosphonate metabolism.
Class: Phosphorus Metabolism